Reaction: KDO 2 lipid A (MNXM1093284) = Periplasmic lipid A binding protein (MNXM148424) + alpha-Kdo-(2->4)-alpha-Kdo-(2->6)-lipid A (E. coli) (MNXM730505)
Not balanced or not checked.
Compounds:
- KDO 2 lipid A (MNXM1093284; biggM:lipa_LptA)
- Periplasmic lipid A binding protein (MNXM148424; biggM:LptA)
- alpha-Kdo-(2->4)-alpha-Kdo-(2->6)-lipid A (E. coli) (MNXM730505; chebi:58540), C110H196N2O39P2, charge -6, SMILES CCCCCCCCCCCCCC(=O)O[C@H](CCCCCCCCCCC)CC(=O)O[C@@H]1[C@@H](NC(=O)C[C@@H](CCCCCCCCCCC)OC(=O)CCCCCCCCCCC)[C@H](OC[C@H]2O[C@H](OP(=O)([O-])[O-])[C@H](NC(=O)C[C@H](O)CCCCCCCCCCC)[C@@H](OC(=O)C[C@H](O)CCCCCCCCCCC)[C@@H]2O)O[C@H](CO[C@]2(C(=O)[O-])C[C@@H](O[C@]3(C(=O)[O-])C[C@@H](O)[C@@H](O)[C@@H]([C@H](O)CO)O3)[C@@H](O)[C@@H]([C@H](O)CO)O2)[C@H]1OP(=O)([O-])[O-]

The same reaction in each source database:
- BiGG: KDO 2  lipid  A  C110H196N2O39P2 = KDO(2)-lipid (A) + Periplasmic lipid A binding protein

Names: Lipid A periplasm transport via vector periplasm to extracellular

Source identifiers: BiGG LIPAt1ex
MetaNetX MNXR159200
